One subsystem of iJN746, a genome-scale metabolic model of Pseudomonas putida KT2440: 6 reactions and 13 genes.

1. Phenylacetic acid transport via outer membrane porin
   Phenylacetic acid [extracellular space] <=> Phenylacetic acid [periplasm]
   Genes: phaK
   MetaNetX MNXR102320

2. Phenylacetic acid transport via sodium symport MSF
   Sodium [periplasm] + Phenylacetic acid [periplasm] <=> Sodium [cytosol] + Phenylacetic acid [cytosol]
   Genes: actP
   MetaNetX MNXR102322

3. Phenylacetate-CoA ligase, EC 6.2.1.30
   ATP + Coenzyme A + Phenylacetic acid <=> AMP + Phenylacetyl-CoA + Diphosphate  (cytosol)
   Genes: phaE
   Rhea 20959, 20958; KEGG R02539; MetaNetX MNXR102315

4. Phenylacetyl-CoA oxygenase/reductase
   Hydrogen + O2 + Phenylacetyl-CoA => 1,2-Dihydroxy-1,2-dihydrophenylacetyl-CoA  (cytosol)
   Genes: phaI and phaH and paaB and paaA and PP_3276
   MetaNetX MNXR102613

5. 1,2-Dihydroxy-1,2-dihydrophenylacetyl-CoA Hydratase/Isomerase/Ketothiolase complex
   1,2-Dihydroxy-1,2-dihydrophenylacetyl-CoA + Coenzyme A + 2 H2O => (3S)-3-Hydroxyadipyl-CoA + Acetyl-CoA + Hydrogen + H+  (cytosol)
   Genes: phaD and phaB and phaL
   MetaNetX MNXR97429

6. 3-hydroxyadipyl-CoA dehydrogenase
   (3S)-3-Hydroxyadipyl-CoA => Hydrogen + 3-Oxoadipyl-CoA  (cytosol)
   Genes: PP_3284 and paaC
   MetaNetX MNXR100554

Subsystem: Phenylacetyl-CoA pathway